H+/Na+-translocating ferredoxin:NAD+ oxidoreductase subunit B
KEGG ortholog K03616
Symbol: rnfB
EC: 7.1.1.11, 7.2.1.2

Functional classification
  KEGG Orthology (KO) > Not Included in Pathway or Brite > Unclassified: metabolism > Enzymes with EC numbers
  Enzymes > 7. Translocases > 7.1  Catalysing the translocation of protons > 7.1.1  Linked to oxidoreductase reactions > 7.1.1.11  ferredoxin---NAD+ oxidoreductase (H+-transporting)
  Enzymes > 7. Translocases > 7.2  Catalysing the translocation of inorganic cations > 7.2.1  Linked to oxidoreductase reactions > 7.2.1.2  ferredoxin---NAD+ oxidoreductase (Na+-transporting)

Genes in model organisms
  Escherichia coli K-12 MG1655: rsxB
  Pseudomonas aeruginosa PAO1: PA3490

Cross-references
  COG: COG2878
  TC: 3.D.6.1

References
  Biegel E et al. Genetic, immunological and biochemical evidence for a Rnf complex in the acetogen Acetobacterium woodii. Environ Microbiol 11:1438-43 (2009) PMID:19222539
